Subunit: B2M
Organism: Homo sapiens

Complexes listed under this subunit:
C5MK56, B2M [PDB; PDB:3vfm]
F4NBQ1, B2M [PDB; PDB:6vb3]
A2BF26, B2M [PDB; PDB:7su9]
D5H3J5, B2M [PDB; PDB:7tud]
D2KZ37, B2M [PDB; PDB:8esh]
O19626, B2M [PDB; PDB:8v51]
B2M, Q861F7 [PDB; PDB:9nnf]
B2M x2, HFE x2 [PDB; PDB:1a6z]
JUN x2, B2M x2 [PDB; PDB:8sos]
AFP, HLA-A, B2M [PDB; PDB:3mrk]
HLA-A, DCT, B2M [PDB; PDB:4hx1]
HLA-B, B2M, ALK [PDB; PDB:5vz5]
HLA-A, B2M, ALK [PDB; PDB:6at9]
HLA-A, TYR, B2M [PDB; PDB:7rk7]
A0A858LG55, B2M [PDB; PDB:7wj3]
HLA-B, B2M, SNX5 [PDB; PDB:1sys]
HLA-A, PLP1, B2M [PDB; PDB:2xpg]
HLA-B, B2M, MTAP [PDB; PDB:3ln5]
KRAS, HLA-C, B2M [PDB; PDB:6jto]
NRAS, HLA-A, B2M [PDB; PDB:6mpp]
HLA-A, B2M, POF1B [PDB; PDB:3bh9]
HLA-A, B2M, N4BP2 [PDB; PDB:3bhb]
CTSA, B2M, Q56H30 [PDB; PDB:3bxn]
TRBC1, HLA-A, B2M [PDB; PDB:3d3v]
HLA-B, B2M, TTLL4 [PDB; PDB:5t6x]
HLA-B, B2M, THADA [PDB; PDB:5t6y]
CD1B, B2M, Q6P4G7 [PDB; PDB:5wki]
HLA-A, CCND2, B2M [PDB; PDB:6ei2]
A3F718 x2, B2M x2 [PDB; PDB:7t0l]
CD8A x2, B2M, MR1 [PDB; PDB:7umg]
F4NC28, LMNA, B2M [PDB; PDB:7wzz]
O78126 x2, B2M x2 [PDB; PDB:7zuc]
F6IQM2 x2, B2M x2 [PDB; PDB:8shi]
B2M, TLR9, S5DHS4 [PDB; PDB:9l48]
B2M, Q2UV93, TLR9 [PDB; PDB:9l49]
HLA-A, MAGEA4, B2M [PDB; PDB:1i4f]
HLA-A, MAGEA3, B2M [PDB; PDB:1qew]
HLA-B, B2M, Q9TQB0 [PDB; PDB:1syv]
HLA-B, UBE2E1, B2M [PDB; PDB:1xr9]
HLA-B, HNRNPC, B2M [PDB; PDB:3ln4]
HLA-B, B2M, SNRPD3 [PDB; PDB:3vri]
MT-CO2, HLA-B, B2M [PDB; PDB:3vrj]
HLA-F, B2M, LILRB1 [PDB; PDB:5knm]
HLA-B, B2M, POM121 [PDB; PDB:5t6w]
HLA-B, B2M, CTAG1A [PDB; PDB:6at5]
D5H3J5, TAPBP, B2M [PDB; PDB:7tue]
CD8A x2, HLA-A, B2M [PDB; PDB:1akj]
HLA-B, CYP2C18, B2M [PDB; PDB:2h6p]
HLA-B, B2M, CACNA1D [PDB; PDB:3lv3]
HLA-A, B2M, SLCO2A1 [PDB; PDB:3mrr]
CD1C, B2M [PDB; PDB:6c15, PDB:6c09]
CTNNA1, B2M, U6BR87 [PDB; PDB:6v2o]
I3ZN84, CTNNA1, B2M [PDB; PDB:6v2p]
F4NBQ8, B2M, ALOXE3 [PDB; PDB:6vb2]
D5H3J5, B2M, Q9TQB0 [PDB; PDB:7tuc]
F6IR24, B2M, PHOX2B [PDB; PDB:8ek5]
MAGEA4, B2M, Q861F7 [PDB; PDB:8fja]
MAGEA8, B2M, Q861F7 [PDB; PDB:8fjb]
TRAC, TRB, B2M, MR1 [PDB; PDB:8y6x]
B2M, Q8WLS4, TAPBPL [PDB; PDB:9c96]
B2M, CTAG1A, Q8WLS4 [PDB; PDB:9fe1]
O19626, CYP2C18, B2M [PDB; PDB:2cik]
I3ZN84, KIR3DL1, B2M [PDB; PDB:6v3j]
A0A140T913, WT1, B2M [PDB; PDB:7bbg]
A0A5H2UYS3, INS, B2M [PDB; PDB:7nmg]
I3ZN84, B2M [PDB; PDB:5vvp, PDB:6v2q]
A0A140T913, B2M, BST2 [PDB; PDB:7q9a]
A0A678ZMW1, LMNA, B2M [PDB; PDB:7x1b]
A0A140T9X5 x3, B2M x3 [PDB; PDB:8eb2]
A0A3G8GE10, KRAS, B2M [PDB; PDB:8vrb]
IGHG1, ALB, FCGRT, B2M [PDB; PDB:4n0u]
A0A5B8RNS7, B2M, MLANA [PDB; PDB:6tmo]
A0A140T9X5, B2M, MLANA [PDB; PDB:7tr4]
TFRC x3, B2M x3, HFE x3 [PDB; PDB:1de4]
A0A5H2UYS3, B2M, PHOX2B [PDB; PDB:7mja]
A0A2R8Y7R8, A3F718, B2M [PDB; PDB:7n2p]
K7N5M4, TRA, HLA-E, B2M [PDB; PDB:7ndu]
TRBC1 x2, B2M x2, MR1 x2 [PDB; PDB:4l4t]
TRGC1, CD1D, B2M, Q6PJ56 [PDB; PDB:4lhu]
HLA-A, LSP1, B2M, LILRB1 [PDB; PDB:4no0]
A0A140T913, MAGEA10, B2M [PDB; PDB:7qpj]
HLA-A x2, B2M x2, EMC7 x2 [PDB; PDB:1b0g]
HLA-C x2, KIR2DL1, B2M x2 [PDB; PDB:1im9]
HLA-A x2, CALR x2, B2M x2 [PDB; PDB:2clr]
HLA-C x2, B2M x2, AATF x2 [PDB; PDB:5w6a]
HLA-A x4, TP53 x4, B2M x4 [PDB; PDB:7rm4]
D9UAY1 x2, WT1 x2, B2M x2 [PDB; PDB:8isn]
B2M x2, Q6P4G7 x2, MR1 x2 [PDB; PDB:9c42]
HLA-A x2, ERBB2 x2, B2M x2 [PDB; PDB:1qr1]
HLA-B, GCGR, B2M [PDB; PDB:2a83, PDB:3czf]
HLA-A, LSP1, B2M [PDB; PDB:3bh8, PDB:4no2]
HLA-B, CTSA, B2M [PDB; PDB:3bp4, PDB:3bp7]
HLA-E x4, HLA-G x4, B2M x4 [PDB; PDB:3bze]
HLA-C x2, HLA-E x2, B2M x2 [PDB; PDB:3bzf]
HLA-A, B2M, IRS2 [PDB; PDB:3fqx, PDB:3fqw]
HLA-A x4, HLA-E x4, B2M x4 [PDB; PDB:5w1w]
HLA-C x4, B2M x4, RUNX3 x4 [PDB; PDB:5w69]
FCGRT, B2M, Q6NS95, S6BAN1 [PDB; PDB:5whk]
K7N5M4, HLA-B, B2M, Q6IRV4 [PDB; PDB:6bj8]
B2M x2, Q53Z42 x2, HHAT x2 [PDB; PDB:6p64]
K7N5M4, K7N5N2, HLA-A, B2M [PDB; PDB:6q3s]
IGHG1 x2, FCGRT x2, B2M x2 [PDB; PDB:7q15]
HLA-A, B2M, AMPD2 [PDB; PDB:4no5, PDB:4no3]
SUPT5H x2, HLA-B x2, B2M x2 [PDB; PDB:5u98]
C1K0Y1, KRAS, B2M [PDB; PDB:6jtn, PDB:6jtp]
IGHG4, FCGRT, B2M [PDB; PDB:6wol, PDB:6wna]
HLA-B, B2M, DOT1L [PDB; PDB:7s7e, PDB:7s7f]
B2M x2, Q53Z42 x2, SNX24 x2 [PDB; PDB:8tbv]
A5I8L1 x4, B2M x4, MLANA x4 [PDB; PDB:9o5s]
HLA-A, CDC25B, B2M [PDB; PDB:3fqt, PDB:3fqu]
TRBC2, TRAC, HLA-A, B2M, TTN [PDB; PDB:5bs0]
HLA-B, B2M, INCENP [PDB; PDB:5iek, PDB:5ieh]
A0A140T913 x2, F3 x2, B2M x2 [PDB; PDB:6z9w]
B2M x2, IL27RA x2, Q861F7 x2 [PDB; PDB:7t5m]
B2M x2, CTAG1A x2, Q53Z42 x2 [PDB; PDB:9min]
HLA-C, KIR2DL2 x2, KPNA2, B2M [PDB; PDB:1efx]
HLA-B, ZFP36L2, B2M [PDB; PDB:1w0w, PDB:1w0v]
TRBC2, TRAC, HLA-A, PMEL, B2M [PDB; PDB:5eu6]
MAGEA4, B2M, Q53Z42 [PDB; PDB:6tro, PDB:6trn]
HLA-A, B2M, ARHGAP45 [PDB; PDB:3d25, PDB:3ft3]
TRAC, TRBC1, HLA-A, B2M, MLANA [PDB; PDB:4jff]
A0A140T913 x2, B2M x2, PGM5 x2 [PDB; PDB:7u21]
TRA x2, TRB x2, B2M x2, MR1 x2 [PDB; PDB:9hi7]
TRAC, TRBC1, B2M, MLANA, Q8WLS4 [PDB; PDB:3hg1]
K7N5N2, TERT, TRBC1, HLA-A, B2M [PDB; PDB:4mnq]
TRBC2, TRAC, HLA-A, MAGEA3, B2M [PDB; PDB:5brz]
TRBV19, TRAC, HLA-A, B2M, MLANA [PDB; PDB:5nqk]
K7N5M4, TRAC, HLA-A, B2M, MLANA [PDB; PDB:6dkp]
D9J307, B2M [PDB; PDB:6uzq, PDB:6uzp, PDB:6uzs]
A0A140T913 x2, B2M x2 [PDB; PDB:6z9x, PDB:6z9v]
A0A2R7Z5J3 x2, VIPR1 x2, B2M x2 [PDB; PDB:7alo]
A0A140T913 x4, B2M x2, MLANA x2 [PDB; PDB:7q9b]
A0A583ZB34 x2, B2M x2 [PDB; PDB:8ryq, PDB:8ryn]
A0A5B8RNS7 x2, B2M x2 [PDB; PDB:9gv7, PDB:9gv6]
TRBC2, TRAC, CD1D, B2M [PDB; PDB:4ww2, PDB:4wwk]
K7N5M3, K7N5M4, TERT, HLA-A, B2M [PDB; PDB:5men]
A0A5B8RNS7 x2, B2M x2, CTAG1A x2 [PDB; PDB:9dl1]
TRAC, HLA-A, B2M, MLANA [PDB; PDB:3qeq, PDB:3qdm]
TRAV4, TRBV28, HLA-B, B2M, CTAG1A [PDB; PDB:6avf]
K7N5M3, K7N5M4, HLA-A, B2M, MLANA [PDB; PDB:6d78]
A0A6M6CC39 x10, TRAC x10, B2M x10 [PDB; PDB:9iky]
TRAC x2, CD1D x2, B2M x2 [PDB; PDB:2po6, PDB:3sdx]
TRGV8 x2, TRDV3 x2, B2M x2, MR1 x2 [PDB; PDB:7lli]
A0A583ZBV1, KIR2DL2, B2M, SLC25A46 [PDB; PDB:8tmu]
A0A6B7HFJ9, B2M [PDB; PDB:6y26, PDB:6y2a, PDB:6y28]
A0A2R7Z5J3, B2M [PDB; PDB:6y29, PDB:6y2b, PDB:6y27]
TRBC2 x2, TRAC x2, HLA-E x2, B2M x2 [PDB; PDB:7ndt]
IGKC, HLA-B, B2M [PDB; PDB:3x11, PDB:2rfx, PDB:3x12]
SYNM x2, HLA-A x2, B2M x2, LILRB1 x2 [PDB; PDB:6ewo]
HLA-G x2, B2M x2, LILRB1 x2, H2AJ x2 [PDB; PDB:6k60]
HLA-A x2, B2M x2, HAUS3 x2 [PDB; PDB:6ptb, PDB:6pte]
K7N5M3, K7N5M4, HLA-A, B2M, ANKRD30A [PDB; PDB:6r2l]
HLA-A x2, MAGEA1 x2, B2M x2 [PDB; PDB:3bo8, PDB:1w72]
HLA-A, B2M, PRKD2 [PDB; PDB:4nny, PDB:4nnx, PDB:3bgm]
A0A0C4ZKA8, K7N5N2, HLA-A, B2M, MLANA [PDB; PDB:5nht]
H2AC4 x2, HLA-G x2, B2M x2, LILRB1 x2 [PDB; PDB:6aee]
Class I MHC:Antigen: CHEBI:166824, HLA-E, B2M [SIGNOR]
Class I MHC:Antigen: CHEBI:166824, HLA-B, B2M [SIGNOR]
Class I MHC:Antigen: CHEBI:166824, HLA-C, B2M [SIGNOR]
Class I MHC:Antigen: CHEBI:166824, HLA-F, B2M [SIGNOR]
Class I MHC:Antigen: CHEBI:166824, HLA-G, B2M [SIGNOR]
Class I MHC:Antigen: CHEBI:166824, HLA-A, B2M [SIGNOR]
A3F718, PRPF3, B2M [PDB; PDB:7n2r, PDB:7n2n, PDB:7n2s]
B2M x2, Q860B7 x2, Q9TQB0 x2 [PDB; PDB:8tq6, PDB:8tq5]
F6IQR9, KRAS, TRAC, TRB, B2M [PDB; PDB:8yiv, PDB:8yj2]
HLA-A x2, B2M x2, RETREG2 x2, LILRB1 x2 [PDB; PDB:6ewc]
MAGEA10 x2, B2M x2, Q861F7 x2 [PDB; PDB:7pbc, PDB:7pdw]
A0A140T913 x2, AFP x2, B2M x2 [PDB; PDB:7re7, PDB:7re8]
TAPBP, HLA-A, CALR, PDIA3, B2M [PDB; PDB:7qpd, PDB:6eny]
B2M, Q5SS57 [PDB; PDB:8e13, PDB:8ec5, PDB:8e2z, PDB:8e8i]
A0A5H2UYS3 x4, B2M x4, ATG2A x4 [PDB; PDB:8sbk, PDB:8sbl]
A0A140T913 x2, B2M x2, SNX24 x2 [PDB; PDB:8tbw, PDB:8u9g]
TRBC2 x2, INS x2, TRAC x2, HLA-A x2, B2M x2 [PDB; PDB:5hyj]
A0A140T913 x5, B2M x5, IGF2BP2 x5 [PDB; PDB:7q99, PDB:7q98]
KRAS x8, TRAC x8, TRBC1 x8, HLA-A x8, B2M x8 [PDB; PDB:8rro]
HLA-B x2, IDH2 x2, B2M x2 [PDB; PDB:6uj7, PDB:6uj8, PDB:6uj9]
DDX3X x2, HLA-B x2, B2M x2 [PDB; PDB:4o2c, PDB:4o2e, PDB:4o2f]
O78189, SON, B2M [PDB; PDB:7dyn, PDB:7ciq, PDB:7cis, PDB:7cir]
K7N5M3 x2, K7N5M4 x2, CD1D x2, B2M x2 [PDB; PDB:4en3, PDB:6v80]
TRBV9 x2, TRAV4 x2, HLA-B x2, B2M x2, CTAG1A x2 [PDB; PDB:6avg]
HLA-B, FDFT1, B2M [PDB; PDB:6pyv, PDB:6pz5, PDB:6pyw, PDB:6pyj]
B2M, HHAT, U5YJP1 [PDB; PDB:6ujo, PDB:6uk4, PDB:6ujq, PDB:6uk2]
HLA-A, CTNNB1, B2M [PDB; PDB:3fqn, PDB:6o9c, PDB:3fqr, PDB:6o9b]
I3ZN84, CTNNA1, KIR3DL1, B2M [PDB; PDB:9bl3, PDB:9bl2, PDB:9bl4]
KRAS x10, B2M x10, U5YJJ6 x10 [PDB; PDB:8i5d, PDB:8i5c, PDB:8i5e]
Class I MHC: HLA-F x4, B2M x4 [KEGG-MEDICUS, PDB, SIGNOR; PDB:5iue]
TRAV12-2 x2, TRBV6-5 x2, HLA-A x2, B2M x2, MLANA x2 [PDB; PDB:5e9d]
A0A140T913, KRAS, B2M [PDB; PDB:6o53, PDB:6o4z, PDB:6o51, PDB:6o4y]
A0A5H2UYS3 x2, B2M x2 [PDB; PDB:7nmd, PDB:7nmf, PDB:7nme, PDB:7wt3]
TRAC, HLA-A, B2M, CTAG1A [PDB; PDB:2f53, PDB:2p5e, PDB:2p5w, PDB:2pye]
HLA-A x2, WT1 x2, B2M x2 [PDB; PDB:3myj, PDB:3hpj, PDB:4wuu, PDB:6rsy]
INS x2, HLA-A x2, B2M x2 [PDB; PDB:3utt, PDB:5c0d, PDB:3utq, PDB:3uts]
ALB x2, FCGRT x2, B2M x2 [PDB; PDB:4k71, PDB:6qip, PDB:6qio, PDB:4n0f]
A0A140T913, B2M, IGFBPL1 [PDB; PDB:7mj6, PDB:7mj7, PDB:7mj8, PDB:7mj9]
TRAC x2, TRBC1 x2, HLA-B x2, B2M x2 [PDB; PDB:3kps, PDB:3ffc, PDB:3kpr]
HLA-E x2, HLA-G x2, KLRC1 x2, B2M x2, KLRD1 x2 [PDB; PDB:3cii, PDB:3cdg]
F6IQS1 x2, B2M x2 [PDB; PDB:6tdq, PDB:6tds, PDB:6tdo, PDB:6tdr, PDB:6tdp]
CD3D, CD3E x2, CD3G, CD247 x2, MAGEA4, B2M, Q861F7 [PDB; PDB:8es8, PDB:8es9]
Class I MHC: HLA-G x2, B2M x2 [KEGG-MEDICUS, PDB, SIGNOR; PDB:3kyn, PDB:3kyo]
A0A140T913, PMEL, B2M [PDB; PDB:6vm8, PDB:6vm7, PDB:6vma, PDB:6vm9, PDB:6vmc]
Class I MHC: HLA-C, B2M [KEGG-MEDICUS, PDB, SIGNOR; PDB:1qqd, PDB:5vgd, PDB:5w67]
HLA-A x2, PMEL x2, B2M x2 [PDB; PDB:1tvb, PDB:5eu4, PDB:5eu5, PDB:5eu3, PDB:1tvh]
TERT x2, HLA-A x2, B2M x2 [PDB; PDB:2bck, PDB:5mer, PDB:5mep, PDB:5meo, PDB:5meq]
TRAC, HLA-A, B2M [PDB; PDB:3qdg, PDB:1qrn, PDB:3pwp, PDB:3gsn, PDB:1qsf, PDB:3qdj]
TRAC x2, TRBC1 x2, HLA-A x2, B2M x2, CTAG1A x2 [PDB; PDB:2bnr, PDB:2bnq, PDB:2f54]
C1K0Y1 x2, NRAS x2, B2M x2 [PDB; PDB:6ulr, PDB:6uon, PDB:6ulk, PDB:6uli, PDB:6uln]
IGKC x2, HLA-B x2, KIR3DL1 x2, B2M x2 [PDB; PDB:5b39, PDB:3wuw, PDB:3vh8, PDB:5b38]
F4NBT2 x4, B2M x4 [PDB; PDB:8emi, PDB:8enh, PDB:8eo8, PDB:8emg, PDB:8v4z, PDB:8emj]
A0A583ZB34 x4, NRAS x4, B2M x4 [PDB; PDB:7ow3, PDB:7ow5, PDB:7ow6, PDB:7pb2, PDB:7ow4]
TRAC x2, TRBC1 x2, CD1A x2, B2M x2 [PDB; PDB:7ryo, PDB:4x6d, PDB:7ryn, PDB:7rym, PDB:4x6c]
TRBC1 x2, B2M x2, Q6P4G7 x2, MR1 x2 [PDB; PDB:4nqd, PDB:4l4v, PDB:4lcw, PDB:4nqc, PDB:4nqe]
B2M x4 [PDB; PDB:7afv, PDB:4r9h, PDB:8a7p, PDB:3ciq, PDB:4kdt, PDB:8a7t, PDB:2f8o, PDB:3mzt]
HLA-B, B2M, KMT2A [PDB; PDB:7s7d, PDB:7rzd, PDB:7rzj, PDB:7s8a, PDB:7s79, PDB:7s8f, PDB:7s8e]
HLA-B, B2M, Q95HB9 [PDB; PDB:3l3k, PDB:3l3g, PDB:3l3j, PDB:3l3d, PDB:1n2r, PDB:1m6o, PDB:3l3i]
HLA-A, PIK3CA, B2M [PDB; PDB:9asg, PDB:9asf, PDB:8vcl, PDB:7l1b, PDB:7l1c, PDB:7l1d, PDB:7rrg]
A0A140T913 x2, TP53 x2, B2M x2 [PDB; PDB:6vrm, PDB:6w51, PDB:6vr1, PDB:6vqo, PDB:6vrn, PDB:6vr5]
Class I MHC: HLA-E x2, B2M x2 [KEGG-MEDICUS, PDB, SIGNOR; PDB:7bh8, PDB:1ktl, PDB:1kpr, PDB:1mhe]
F4NBQ8, B2M [PDB; PDB:6vb1, PDB:6vb4, PDB:6uzm, PDB:6uzo, PDB:6vb5, PDB:6vb6, PDB:6uzn, PDB:6vb0]
TRAC, TRBC1, HLA-A, B2M [PDB; PDB:2vlk, PDB:4jfe, PDB:4jfd, PDB:2vlj, PDB:1oga, PDB:3d39, PDB:2gj6]
B2M x2, MR1 x2 [PDB; PDB:4pjg, PDB:4pjd, PDB:7zt5, PDB:4pj9, PDB:5u2v, PDB:7zt9, PDB:6puf, PDB:6pum]
CD1A x2, B2M x2 [PDB; PDB:7kp1, PDB:7koz, PDB:5j1a, PDB:7kp0, PDB:7sh4, PDB:6nux, PDB:1onq, PDB:4x6f]
CD1D x2, B2M x2 [PDB; PDB:3vwj, PDB:8sgm, PDB:3u0p, PDB:1zt4, PDB:6v7z, PDB:6v7y, PDB:4wo4, PDB:3vwk]
HLA-A x2, B2M x2, CTAG1A x2 [PDB; PDB:6rp9, PDB:3kla, PDB:1s9w, PDB:6rpa, PDB:6rpb, PDB:3gjf, PDB:3hae]
KRAS x2, HLA-A x2, B2M x2 [PDB; PDB:8vr9, PDB:8vra, PDB:8udr, PDB:7stf, PDB:8k4v, PDB:8k50, PDB:8vjz, PDB:8rni]
HLA-B x2, VIPR1 x2, B2M x2 [PDB; PDB:3hcv, PDB:5ib4, PDB:5ib1, PDB:5deg, PDB:3b6s, PDB:5ib5, PDB:5def, PDB:1ogt]
HLA-A x2, B2M x2, MLANA x2 [PDB; PDB:3mrp, PDB:2gt9, PDB:2gtw, PDB:2gtz, PDB:4eup, PDB:3qfd, PDB:4l3e, PDB:4qok]
TRBC2 x2, TRAC x2, HLA-A x2, B2M x2 [PDB; PDB:5c08, PDB:5c07, PDB:5c0c, PDB:5hhm, PDB:5hho, PDB:5c09, PDB:5c0b, PDB:5c0a]
CD1B_complex: CD1B x2, B2M x2 [CellPhoneDB, PDB; PDB:7mx4, PDB:5wkg, PDB:5wke, PDB:8dv3, PDB:8gli, PDB:8zox, PDB:7mxh, PDB:1uqs]
FcRn_complex: FCGRT x4, B2M x4 [CellPhoneDB, PDB; PDB:6c99, PDB:1exu, PDB:5bxf, PDB:6c98, PDB:6nha, PDB:6fgb, PDB:6c97, PDB:3m1b]
Class I MHC: HLA-B x2, B2M x2 [KEGG-MEDICUS, PDB, SIGNOR; PDB:1zhk, PDB:5vwf, PDB:3kpn, PDB:3vfs, PDB:3x13, PDB:5vwj, PDB:5vue, PDB:1jge]
Class I MHC: HLA-A x2, B2M x2 [KEGG-MEDICUS, PDB, SIGNOR; PDB:1duz, PDB:8ryp, PDB:5eot, PDB:6eqa, PDB:4l29, PDB:1i1f, PDB:1s9x, PDB:5c0e]